CCNA2: pathway-derived functional interactions
Reactome functional interaction network. Organism: Homo sapiens.

CCNA2 acts on [activation, catalysis] FOXM1, MDM2.
CCNA2 acts on [activation] ABL1, ATR, ATRIP, E2F1, E2F2, E2F3, RB1, TFDP1, TP53, TP73.
CCNA2 acts on [catalysis] BORA, CDC25B, FZR1, HJURP, MIS18BP1, OBI1, SGO1, TICRR.
CCNA2 inhibits (-) [inhibition] CCNB1.
CCNA2 is acted on by [activation] PTP4A1.
CCNA2 is acted on by [catalysis, inhibition] WEE1.
CCNA2 is acted on by [catalysis] CCNH, CDC25A, CDK7, MNAT1, PKMYT1.
CCNA2 is functionally linked, without direction, to [same complex, same reaction, shared input] CDK1.
CCNA2 is functionally linked, without direction, to [same complex] CDK2, PSMC5, RUVBL1, USP37.
CCNA2 is functionally linked, without direction, to [same reaction] MAPK14, MAPK8, MAPK9.